OR10A7 (olfactory receptor, family 10, subfamily A, member 7)
Signalling relations curated in SPIKE. Organism: Homo sapiens.

Member of: Olfactory receptors-F10 (family)